# Basal body;Centriolar satellite;Vesicles
Organism: Homo sapiens
Source: HPA subcellular, main location

Members (2):
1. RAB11FIP3, RAB11FIP5